One subsystem of Pseudomonas aeruginosa UCBPP-PA14 (BioModels MODEL2106110001), a genome-scale metabolic model of Pseudomonas aeruginosa UCBPP-PA14: 10 reactions and 10 genes.

- NADH [cytosol] + NADP [cytosol] + 2 H+ [extracellular] ⇌ NAD [cytosol] + NADPH [cytosol] + 2 H+ [cytosol]. NAD(P) transhydrogenase (EC 1.6.1.1), encoded by PA14_02450 and pntB [PA14_02470]. *JAB 06/25/14 - correct cofactors
- FAD + L-Aspartate + Glycerone-phosphate → 2 H2O + Phosphate + H+ + FADH2 + Quinolinate in the cytosol. L-aspartate oxidase, encoded by nadA [PA14_51330] and nadB [PA14_54450]. *JAB 06/25/14 - MetaCyc supports FAD involvement, specific substrates from KEGG
- H+ + PRPP + Quinolinate → CO2 + PPi + Nicotinate ribonucleotide in the cytosol. Nicotinate-nucleotide diphosphorylase (carboxylating) (EC 2.4.2.19), encoded by nadC [PA14_58700]. *JAB 01/31/14 - switched reaction directionality syntax, function still matches SEED/MetaCyc
- ATP + Nicotinate ribonucleotide ⇌ PPi + Deamido-NAD in the cytosol. Nicotinate-nucleotide adenylyltransferase (EC 2.7.7.1, 2.7.7.18), encoded by nadD [PA14_12020].
- O2 + L-Aspartate → H2O2 + H+ + Iminoaspartate in the cytosol. L-aspartate oxidase (EC 1.4.3.16), encoded by nadB [PA14_54450]. *JAB 06/25/14 - listed as flavoprotein, but no FAD (?)
- Glycerone-phosphate + Iminoaspartate → 2 H2O + Phosphate + H+ + Quinolinate in the cytosol. quinolinate synthase (EC 2.5.1.72), encoded by nadA [PA14_51330].
- NAD + NADPH ⇌ NADH + NADP in the cytosol. NAD transhydrogenase (EC 1.6.1.1, 1.6.1.2, 1.6.1.3), encoded by sth [PA14_25390]. *JAB 06/25/14 - switched GPR to sthA (soluble), correct cofactors
- ATP + NAD ⇌ NADP + ADP in the cytosol. NAD kinase (EC 2.7.1.23), encoded by PA14_24220.
- ATP + Nicotinamide ribonucleotide ⇌ NAD + PPi in the cytosol. Nicotinamide-nucleotide adenylyltransferase (EC 2.7.7.1, 2.7.7.18), encoded by nadD [PA14_12020].
- H+ + PRPP + NAC → PPi + Nicotinate ribonucleotide in the cytosol. NAPRTase (EC 6.3.4.21), encoded by pncB1 [PA14_64960] or pncB2 [PA14_56900].

Subsystem: Nicotinate and nicotinamide metabolism